Biosynthesis of 12-epi-hapalindole J isonitrile, ambiguine A isonitrile, ambiguine B isonitrile, ambiguine C isonitrile and 6 more in Fischerella ambigua UTEX 1903

Organism: Fischerella ambigua UTEX 1903 (NCBI taxon 230521)
Biosynthetic class: terpene, Monoterpene (prenyltransferases ambP1, ambP2); other ('Alkaloid')
Locus: KF664586.1. Evidence linking the locus to the compound: Enzymatic assays
Annotation: completeness unknown, quality questionable.

Compounds
- 12-epi-hapalindole J isonitrile: C21H24N2, 304.1939 Da; SMILES [H][C@]12CC[C@@](C)(C=C)[C@H]([N+]#[C-])[C@@]1([H])C1=CNC3=C1C(=CC=C3)C2(C)C; database ids npatlas:NPA03400
- ambiguine A isonitrile: C26H31ClN2, 406.2176 Da; SMILES C[C@@]1([C@@H](C[C@H]2[C@H]([C@H]1[N+]#[C-])C3=C(NC4=CC=CC(=C43)C2(C)C)C(C)(C)C=C)Cl)C=C; bioactivity: antifungal; database ids pubchem:21610112, chemspider:10249743
- ambiguine B isonitrile: C26H31ClN2O, 422.2125 Da; SMILES C[C@@]1([C@@H](C[C@H]2[C@]([C@H]1[N+]#[C-])(C3=C(NC4=CC=CC(=C43)C2(C)C)C(C)(C)C=C)O)Cl)C=C; bioactivity: antifungal; database ids pubchem:21610113
- ambiguine C isonitrile: C26H32N2O, 388.2515 Da; SMILES C[C@@]1(CC[C@H]2[C@]([C@H]1[N+]#[C-])(C3=C(NC4=CC=CC(=C43)C2(C)C)C(C)(C)C=C)O)C=C; bioactivity: antifungal; database ids pubchem:21610114
- ambiguine D isonitrile: C26H29ClN2O3, 452.1867 Da; SMILES C[C@@]1([C@@H](C[C@H]2[C@@]3([C@@]1([C@@H]4[C@@H](O4)C(C5=NC6=CC=CC(=C6[C@@]53O)C2(C)C)(C)C)[N+]#[C-])O)Cl)C=C; bioactivity: antifungal; database ids pubchem:21610115
- ambiguine E isonitrile: C26H29ClN2O2, 436.1918 Da; SMILES C[C@@]1([C@@H](C[C@H]2[C@@]3([C@@]1([C@@H]4[C@@H](O4)C(C5=C3C6=C(C2(C)C)C=CC=C6N5)(C)C)[N+]#[C-])O)Cl)C=C; bioactivity: antibacterial, antifungal; database ids pubchem:21610116
- ambiguine K isonitrile: C26H29ClN2O, 420.1968 Da; SMILES CC1(C)[C@H]2C[C@@H](Cl)[C@](C)(C=C)[C@]3(C=CC(C)(C)C4=C(C5=C1C=CC=C5N4)[C@]23O)[N+]#[C-]; bioactivity: antibacterial, antifungal; database ids npatlas:NPA01055, pubchem:44139368
- ambiguine L isonitrile: C26H30N2O, 386.2358 Da; SMILES CC1(C)[C@H]2CC[C@](C)(C=C)[C@]3(C=CC(C)(C)C4=C(C5=C1C=CC=C5N4)[C@]23O)[N+]#[C-]; bioactivity: antibacterial, antifungal, cytotoxic; database ids npatlas:NPA014388, pubchem:44139241
- ambiguine I isonitrile: C26H30N2O2, 402.2307 Da; SMILES [H][C@]12CC[C@@](C)(C=C)[C@]3([N+]#[C-])[C@@H]4O[C@@H]4C(C)(C)C4=C(C5=C(C=CC=C5N4)C1(C)C)[C@@]23O; bioactivity: antibacterial, antifungal; database ids npatlas:NPA0900, chebi:65401
- ambiguine J isonitrile: C26H30N2O3, 418.2256 Da; SMILES [H][C@@]12CC[C@@](C)(C=C)[C@]3([N+]#[C-])[C@@H]4O[C@@H]4C(C)(C)C4=NC5=CC=CC(=C5[C@@]4(O)[C@@]13O)C2(C)C; bioactivity: antibacterial, antifungal; database ids npatlas:NPA02392

Genes, in cluster order
- ambE3 (AHB62752.1; 151 aa, + strand): conserved membrane hypothetical protein (possible transporter). role: transport
- ambE2 (AHB62753.1; 397 aa, + strand):  ABC exporter membrane fusion protein, DevB family. role: transport
- ambE1 (AHB62754.1; 388 aa, + strand): DevC protein. role: transport
- ambO5 (AHB62755.1; 316 aa, - strand): halogenase, 2OG-Fe(II) oxygenase family. role: tailoring (shown by activity assay)
- ambO4 (AHB62756.1; 285 aa, - strand): rieske oxygenase. role: tailoring
- ambU4 (AHB62757.1; 235 aa, - strand): unknown function
- AHB62758.1 (230 aa, - strand): AmbU3
- AHB62759.1 (238 aa, - strand): AmbU2
- AHB62760.1 (239 aa, - strand): AmbU1
- ambO3 (AHB62761.1; 363 aa, - strand): rieske oxygenase. role: tailoring
- ambO2 (AHB62762.1; 360 aa, - strand): rieske oxygenase. role: tailoring
- ambO1 (AHB62763.1; 359 aa, - strand): rieske oxygenase. role: tailoring
- ambP3 (AHB62764.1; 322 aa, - strand): aromatic prenyl transferase. role: scaffold biosynthesis (shown by activity assay); domains orf2_PTase
- ambD4 (AHB62765.1; 400 aa, - strand): 4-hydroxy-3-methylbut-2-enyl diphosphate reductase (IspH). role: precursor biosynthesis; EC 1.17.1.2
- ambP2 (AHB62766.1; 346 aa, - strand): geranyl diphosphate synthase. role: precursor biosynthesis (shown by activity assay)
- ambR1 (AHB62767.1; 232 aa, + strand): LuxR family transcriptional regulator. role: regulation
- ambR2 (AHB62768.1; 244 aa, - strand): LuxR family transcriptional regulator. role: regulation
- ambC1 (AHB62769.1; 192 aa, + strand): dephospho-CoA kinase-like protein. role: precursor biosynthesis
- ambD1 (AHB62770.1; 406 aa, + strand): 1-deoxy-D-xylulose 5-phosphate reductoisomerase (IspC, Dxr). role: precursor biosynthesis; EC 1.1.1.267
- ambI1 (AHB62771.1; 319 aa, + strand): isonitrile indole synthase A (IsnA). role: scaffold biosynthesis (shown by activity assay); domains DIT1_PvcA
- ambI2 (AHB62772.1; 330 aa, + strand): isonitrile indole synthase A (IsnA). role: scaffold biosynthesis (shown by activity assay); domains DIT1_PvcA
- ambI3 (AHB62773.1; 273 aa, + strand): isonitrile indole synthase B (IsnB). role: scaffold biosynthesis (shown by activity assay); domain order TauD
- ambP1 (AHB62774.1; 309 aa, + strand): aromatic prenyl transferase. role: scaffold biosynthesis (shown by activity assay); domains orf2_PTase
- ambD2 (AHB62775.1; 647 aa, + strand): 1-deoxy-D-xylulose-5-phosphate synthase (DXS). role: precursor biosynthesis; domains DXP_synthase_N, TPP_enzyme_C; EC 2.2.1.7
- ambD3 (AHB62776.1; 408 aa, + strand): 4-hydroxy-3-methylbut-2-en-1-yl diphosphate synthase (IspG). role: precursor biosynthesis; EC 1.17.7.1
- ambC2 (AHB62777.1; 301 aa, + strand): 3-deoxy-D-arabinoheptulosonate 7-phosphate (DAHP) synthase. role: scaffold biosynthesis; EC 2.5.1.54
- ambT1 (AHB62778.1; 734 aa, + strand): anthranilate synthase (TrpE). role: precursor biosynthesis; EC 4.1.3.27
- ambT2 (AHB62779.1; 283 aa, + strand): indole-3-glycerol phosphate synthase (TrpC). role: precursor biosynthesis; EC 4.1.1.48
- ambT3 (AHB62780.1; 270 aa, + strand): tryptophan synthase subunit alpha (TrpA). role: precursor biosynthesis; EC 4.2.1.20
- ambT4 (AHB62781.1; 416 aa, + strand): tryptophan synthase subunit beta (TrpB). role: precursor biosynthesis; domains PALP; EC 4.2.1.20
- ambT5 (AHB62782.1; 365 aa, + strand): anthranilate phosphoribosyltransferase (TrpD). role: precursor biosynthesis; EC 2.4.2.18
- ambC3 (AHB62783.1; 214 aa, + strand): phosphoglycerate mutase family protein. role: precursor biosynthesis

References: PMID 24180436